Ortholog: general L-amino acid transport system substrate-binding protein
KEGG ortholog K09969
Symbol: aapJ, bztA

[Pathways]
  ABC transporters (map02010)

[Functional classification]
  KEGG Orthology (KO) > Brite Hierarchies > Protein families: signaling and cellular processes > Transporters
  Transporters > ABC transporters, prokaryotic type > Phosphate and amino acid transporters > General L-amino acid transporter

[Genes in model organisms]
  Pseudomonas aeruginosa PAO1: PA3858

[Cross-references]
  COG: COG0834
  TC: 3.A.1.3.7 3.A.1.3.8 3.A.1.3.18 3.A.1.3.26

[References]
  Walshaw DL et al. Distribution of a sub-class of bacterial ABC polar amino acid transporter and identification of an N-terminal region involved in solute specificity. FEBS Lett 414:397-401 (1997) PMID:9315727
  Zheng S and Haselkorn R. A glutamate/glutamine/aspartate/asparagine transport operon in Rhodobacter capsulatus. Mol Microbiol 20:1001-11 (1996) PMID:8809753
  Walshaw DL and Poole PS. The general L-amino acid permease of Rhizobium leguminosarum is an ABC uptake system that also influences efflux of solutes. Mol Microbiol 21:1239-52 (1996) PMID:8898392
